Organism: Acidithiobacillus ferrooxidans (strain ATCC 53993 / BNL-5-31) (Leptospirillum ferrooxidans (ATCC 53993))

Sub-pathway: N(2)-acetyl-L-ornithine from L-glutamate
Step 3 of 4: N-acetyl-gamma-glutamyl-phosphate reductase, gene argC (Lferr_2679), UniProt B5EQH6, EC 1.2.1.38
  N-acetyl-L-glutamate 5-semialdehyde + phosphate + NADP(+) = N-acetyl-L-glutamyl 5-phosphate + NADPH + H(+) [RHEA:21588]
  Location: Cytoplasm
  Evidence for the pathway: by sequence model

Pathway: L-arginine biosynthesis (amino-acid biosynthesis) in Acidithiobacillus ferrooxidans (strain ATCC 53993 / BNL-5-31) (Leptospirillum ferrooxidans (ATCC 53993)).
